Relations of Homo sapiens HBA1 in Comparative Toxicogenomics Database, through Pathway Commons
Pathway Commons computed the links between genes from records about chemicals. Many just mean that two genes share a chemical or a treatment in the cited papers.

HBA1 controls expression of CD40 [PMID 21169129]; CD80 [PMID 21169129]; CD86 [PMID 21169129]; FCER2 [PMID 21169129].
HBA1 has its expression controlled by TP53 [PMID 15016801].
HBA1 has its state changed by ABCG2 [PMID 23896426, 37660740]; ATOX1 [PMID 23896426, 32278528]; ATP7A [PMID 11350187, 14985339, 15467011, 15923132, 21336677, 23345593 and 5 more]; ATP7B [PMID 16549536, 23896426, 24368744, 24522273, 32278528]; B2M [PMID 16841247]; CA1 [PMID 23720494, 23896426]; CLDN3 [PMID 23053666, 23896426]; CLDN4 [PMID 23053666, 23896426]; CP [PMID 20801540]; CYP2B6 [PMID 27839851, 32278787]; CYP2D6 [PMID 21402134, 37329354]; CYP2E1 [PMID 15051535, 37329354]; CYP3A4 [PMID 21402134, 37329354]; CYP3A5 [PMID 21402134, 37329354]; EGF [PMID 1502195, 23896426]; ESR1 [PMID 23896426, 31689473]; FLOT1 [PMID 22669515, 25895662]; FLOT2 [PMID 22669515, 25895662]; FTH1; FTL [PMID 16822677]; FTMT [PMID 21616139]; FXN [PMID 16120311]; GCLC [PMID 23896426]; HAMP [PMID 16460831, 16648237]; HFE [PMID 10085150, 12393473, 16823846, 16841247, 16877869, 17047092 and 2 more].
HBA1 has its state changed by HMOX1 [PMID 15602829, 19136476]; HSPA1B [PMID 16513158, 23896426]; IFNA1 [PMID 16005709, 23896426]; IFNA13 [PMID 16005709, 23896426]; IFNG [PMID 19306086, 23896426]; IL1A [PMID 1502195, 9278552, 23896426]; IL1B [PMID 1502195, 23896426]; IL6 [PMID 16513158, 20471814, 21333594, 23896426]; LEP [PMID 10965932, 23896426]; MCOLN1 [PMID 20864526, 23896426]; MIR182 [PMID 22045813, 23896426]; MIR183 [PMID 22045813, 23896426]; MIR96 [PMID 22045813, 23896426]; MPO [PMID 1666626, 37329354]; MT1A [PMID 22995156, 23896426]; MT2A [PMID 20303360, 21328412, 23896426]; MTHFR [PMID 23896426, 24583748]; NBDY [PMID 23720494, 23896426]; NGB [PMID 19154338, 23896426]; PPCDC [PMID 23720494, 23896426]; PSEN1 [PMID 21239495, 23896426]; SCO1 [PMID 21563821, 23896426]; SCO2 [PMID 21563821, 23345593, 23896426]; SELENBP1 [PMID 23720494, 23896426]; SLC11A2 [PMID 12220667, 12388109, 16039939, 16841247, 19306086, 22562489 and 5 more].
HBA1 has its state changed by SLC30A1 [PMID 18615482, 23896426]; SLC30A2 [PMID 17065149, 17126599, 17349999, 19494234, 19496757, 23896426]; SLC30A3 [PMID 17349999, 23896426]; SLC30A5 [PMID 17234632, 23896426]; SLC30A8 [PMID 16984975, 23896426]; SLC31A1 [PMID 23896426, 25594011, 32278528]; SLC31A2 [PMID 23896426, 24522273]; SLC39A1 [PMID 11301334, 12888280, 14525987, 15322118, 17126599, 23896426 and 1 more]; SLC39A14 [PMID 23896426, 28904291]; SLC39A4 [PMID 12801924, 14709598, 15322118, 17126599, 17202136, 23896426]; SLC39A6 [PMID 12839489, 17126599, 18272141, 23896426]; SLC39A8 [PMID 18390834, 22345571, 22898811, 23896426, 26102734, 34822840]; SLC47A1 [PMID 23896426, 27871888]; SLC47A2 [PMID 23896426, 27871888]; SLC8A1 [PMID 10329968, 23896426]; SMIM1 [PMID 23720494, 23896426]; SOD1 [PMID 16272461]; SOD2 [PMID 18760346]; TF [PMID 2308257, 8782865, 11335103, 16988841]; TFRC [PMID 17091493, 17101452, 24964743, 34648132]; TMPRSS6 [PMID 19820698, 19820699]; TNF [PMID 7532385, 16513158, 16793930, 19306086, 22345571, 23896426]; TRPM7 [PMID 23896426, 30770447, 32080757]; TRPV5 [PMID 23896426, 23968883]; TRPV6 [PMID 21146870, 23896426, 23968883].
HBA1 is affected by (-)-epigallocatechin 3-gallate [PMID 31195006]; 17beta-estradiol [PMID 17404688]; 5-fluorouracil; Copper [PMID 24690739]; DDE; FREE Fe; Glucose [PMID 26163454]; Iron; Licochalcone B [PMID 33647349]; N(alpha)-methyl-L-tryptophan [PMID 31054353]; N-methyl-N-nitrosourea [PMID 15655799]; N-nitrosodiethylamine [PMID 21527772]; Resveratrol [PMID 24526417]; Vitamin E [PMID 1991440]; Zinc deficiency; benzo[a]pyrene [PMID 27901495]; biotin [PMID 17684468]; cadmium atom; capecitabine [PMID 36183961]; cetilistat [PMID 19461584]; chromium atom [PMID 14658419, 17684468]; cisplatin [PMID 21603599]; cyanocob(III)alamin [PMID 2299304]; disulfiram [PMID 24690739]; doxorubicin [PMID 29803840].
HBA1 is affected by flucloxacillin; hydralazine [PMID 17183730]; hydroquinone [PMID 37329354]; methyl methanesulfonate [PMID 15655799]; nickel atom; orlistat [PMID 19207292, 19461584]; paracetamol [PMID 26690555]; perfluorooctanoic acid [PMID 26879310]; picolinic acid [PMID 22944053]; progesterone [PMID 17404688]; quercetin [PMID 19207037]; silicon dioxide [PMID 25895662]; sodium arsenite [PMID 33939924]; tris(picolinato)chromium [PMID 17684468]; urethane [PMID 28818685]; valproic acid [PMID 17183730].
HBA1 is in a complex with AHSP; CAPRIN1; GATA1.